MetaCyc pathway: siroheme biosynthesis

4 reactions in ModelSEED biochemistry, ordered through shared intermediates.

1. rxn02056 | S-Adenosyl-L-methionine:uroporphyrin-III C-methyltransferase | 2 H+ + Siroheme <=> Sirohydrochlorin + Fe+2 | EC 4.99.1.4
2. rxn05005 | S-adenosyl-L-methionine:uroporphyrinogen-III C-methyltransferase | S-Adenosyl-L-methionine + UroporphyrinogenIII <=> S-Adenosyl-homocysteine + H+ + Precorrin 1 | EC 2.1.1.107
3. rxn05006 | S-adenosyl-L-methionine:precorrin-1 C-methyltransferase | S-Adenosyl-L-methionine + Precorrin 1 <=> S-Adenosyl-homocysteine + Precorrin 2 | EC 2.1.1.107
4. rxn02774 | S-Adenosyl-L-methionine:uroporphyrin-III C-methyltransferase | NAD + Precorrin 2 <=> NADH + 2 H+ + Sirohydrochlorin | EC 1.3.1.76

Classes: Porphyrin Compound Biosynthesis; Cofactor, Prosthetic Group, Electron Carrier, and Vitamin Biosynthesis